TGFB/Smad signaling pathway
Adipose-derived stem cell exosomes: from functional mechanisms to clinical translation in diabetic foot ulcer management. Xintong Zhong, et al. Front Endocrinol (Lausanne). 2026 May 29;17(NA). PMC13259739, F3

TGF-β/Smad signaling pathway. In the extracellular space, TGF-β is sequestered within the ECM as a latent complex composed of itself, the latency-associated peptide (LAP), and the latent TGF-β binding protein (LTBP). Upon activation, the liberated TGF-β ligand binds to the TGF-β type II receptor (TβRII) on the cell membrane. This engagement initiates intracellular signaling by phosphorylating the receptor-regulated Smads, Smad2 and Smad3. The phosphorylated Smad2/3 then forms a heteromeric complex with the common-mediator Smad4 (gray oval), which translocates into the nucleus. Within the nucleus, this Smad complex collaborates with specific transcription factors (TFs) and the transcriptional co-activators CBP/p300 to bind specific DNA response elements, such as the Smad binding element (SBE). This regulates the transcription of target genes. Additionally,miR-204-5P and miR-128-1-5P are indicated to potentially exert a negative regulatory effect on this pathway by targeting TGF-β1 mRNA for degradation. (Schematic created with Adobe Illustrator). LAP, Latency-associated peptide; LTBP, Latent TGF-β binding protein; TβRII, TGF-β type II receptor; CBP, CREB-binding protein; SBE, Smad binding element

Possible Homo sapiens genes, matched automatically to the figure's text: LAP, SMAD2, SMAD3, SMAD4, TF
